A KEGG ortholog group

Functional classification:
- KEGG Orthology (KO) > Not Included in Pathway or Brite > Unclassified: metabolism > Enzymes with EC numbers
- Enzymes > 1. Oxidoreductases > 1.3  Acting on the CH-CH group of donors > 1.3.1  With NAD+ or NADP+ as acceptor > 1.3.1.112  this ortholog

This ortholog is anthocyanidin reductase [(2S)-flavan-3-ol-forming].
KEGG ortholog K21102
Symbol: ANR
EC: 1.3.1.112

References:
- Gargouri M et al. Structure and epimerase activity of anthocyanidin reductase from Vitis vinifera. Acta Crystallogr D Biol Crystallogr 65:989-1000 (2009) doi:10.1107/S0907444909025013
